Organism: Homo sapiens
Source: DisGeNet, disease

Members (44):
- 2, AICDA, B2M, C1S, C4B, CD28, CD40LG, COL1A1, COPA, CRYAA, CRYBB2, CXCR3, EGR1, F8, FAS, FBL, FCGR2B, HARS1, HMGCR, HP, HPX, HSPA9, IFNG, IL17A, IL4, IL6, ITGB6, KRT19, PECAM1, PF4, PTPN22, RAPSN, RBP3, SIAE, SIRT1, SOD2, STAT3, TG, TGFB2, TIMP1, TNFAIP3, TNFRSF1A, TNFRSF4, TPO

Category: Autoimmune Diseases